Drug: Moutan bark (JP19)
KEGG drug D06788
Also called: Powdered moutan bark (JP19); Mudanpi (TN)

[Properties]
* Source: Paeonia suffruticosa
* Component: Paeonol, Paeonolide, Paeonoside, Paeoniflorin, Oxypaeoniflorin derivative, Tannin, Oxypaeoniflorin, Benzoylpaeoniflorin, Benzoyloxypaeoniflorin, Benzoic acid, Campesterol, Sitosterol

[Efficacy]
* Antibacterial, Emmenagogue

[Classification]
* Therapeutic category of drugs in Japan > 5  Crude drugs and Chinese medicine formulations > 51  Crude drugs > 510  Crude drugs > 5100  Crude drugs
* Classification of Japanese OTC drugs > Agents for nervous and sensory systems > 03 Antipyretic analgesic agents
* Classification of Japanese OTC drugs > Agents for  urogenital organs and anus > 29 Hemorrhoid drugs for internal use
* Risk category of Japanese OTC drugs > Second-class OTC drugs > Crude drugs > Moutan bark
* Risk category of Japanese OTC drugs > Third-class OTC drugs > Crude drugs > Moutan bark
* Traditional Chinese Medicine in Japan > Crude drugs > Drugs for blood > Drugs for removing blood stasis
* Crude drugs > Dicot plants: others > Paeoniaceae (peony family)
* Drugs listed in the Japanese Pharmacopoeia > Crude drugs

[Comment]
* Paeoniaceae (peony family) Moutan root bark
* Major component: Paeonol
* Therapeutic category: 5100
* Product: D06788<JP>

[Cross-references]
* PubChem: 47208439
